Organism: Homo sapiens
Assembly: Homotrimer

Components:
1. EMILIN2 (EMILIN-2, UniProt Q9BXX0), 3 copies

Evidence: biological system reconstruction evidence based on paralogy evidence used in manual assertion (ECO:0005546)
References: PMID 22566882, PMID 10821830

Complex: EMILIN-2 complex
Complex Portal accession: CPX-436
Also called: Elastic microfibrillar interface 2 complex

Glycoprotein complex of the C1q/TNF superfamily found in the extracellular matrix (ECM) where it is an important component of the elastic fiber system. It is involved in cell adhesion, migration and proliferation, angiogenesis, blood pressure control and blood coagulation, apoptosis, platelet aggregation and possibly anti-microbial activities. Its function is strongly linked to its ability to bind integrins alpha4-beta1 (CPX-1802) and alpha9-beta1 (CPX-1816) via its gC1q domain. Also detected outside blood vessels in central nervous cell cells.

Properties: The basic functional unit is a homotrimer but these will combine and form supramolecular EMILIN structures of several million Dalton. The gC1q domain is crucial for the trimerisation and multimerisation.

Gene Ontology: EMILIN complex (GO:1990971); positive regulation of defense response to bacterium (GO:1900426); negative regulation of cell migration (GO:0030336); positive regulation of blood coagulation (GO:0030194); regulation of blood pressure (GO:0008217); positive regulation of angiogenesis (GO:0045766); positive regulation of platelet aggregation (GO:1901731); regulation of cell proliferation (GO:0042127); positive regulation of apoptotic process (GO:0043065); integrin binding involved in cell-matrix adhesion (GO:0098640); cell adhesion mediated by integrin (GO:0033627); extracellular matrix structural constituent (GO:0005201); extracellular matrix (GO:0031012)